GDP-L-fucose + IV3Gala-nLc4-Cer <=> GDP + Type II B antigen
KEGG reaction R06027

## Equation
GDP-L-fucose + IV3Gala-nLc4-Cer <=> GDP + Type II B antigen

## Pathways
  Glycosphingolipid biosynthesis - lacto and neolacto series (map00601)
  Metabolic pathways (map01100)

## Enzymes
  (EC 2.4.1.-)

## Orthologs
  galactoside 2-L-fucosyltransferase 1/2 (FUT1_2, K00718): human FUT1, FUT2
